Possible Homo sapiens genes, matched automatically to the figure's text: TOLLIP, MYC, TAM

Caption: Gene list involved in TLR pathway generated by KEGG. Red indicates significantly increased expression; pink, not remarkably increased expression; blue, significantly decreased expression; cyan, not remarkably decreased expression; and gray, unchanged expression. White denotes genes that were not identified in the expression profile analysis.
Paper: Transcriptome and expression profiling analysis revealed changes of multiple signaling pathways involved in immunity in the large yellow croaker during Aeromonas hydrophila infection. Yinnan Mu, et al. BMC Genomics. 2010;11:506-506. PMC2997002, Figure 2
Pathway figure: Gene list involved in TLR pathway generated by KEGG
